Tricarboxylic acid cycle in Pelodictyon phaeoclathratiforme (strain DSM 5477 / BU-1)

Class: Carbohydrate metabolism

Sub-pathway: succinate from succinyl-CoA (ligase route)
Step 1 of 1: Succinate--CoA ligase [ADP-forming] subunit beta, gene sucC (Ppha_0776), UniProt B4SEH6, EC 6.2.1.5
  succinyl-CoA + ADP + phosphate => succinate + ATP + CoA [RHEA:17661]
  succinyl-CoA + GDP + phosphate => GTP + succinate + CoA [RHEA:22120]
  Cofactors: Mg(2+)
  Evidence for the pathway: by sequence model
